Aminobenzoate degradation in Pseudomonas putida
Subsystem of Nogales2020 - Genome-scale metabolic network of Pseudomonas putida (iJN1462) (BioModels BIOMD0000001093), a genome-scale metabolic model of Pseudomonas putida. It holds 5 reactions and 6 genes.
The model assigns no subsystems; reactions are grouped by the KEGG pathway of their KEGG reaction, so a group may be only a fragment of its pathway.

1. Benzaldehyde dehydrogenase (BZDH), EC 1.2.1.29, 1.2.1.28
   Benzaldehyde + H2O + NAD+ => Benzoate + 2 H+ + NADH  (cytosol)
   Genes: pWW0_131

2. VanillinNAD oxidoreductase (VNDH), EC 1.2.1.67
   H2O + NAD+ + Vanillin => 2 H+ + NADH + Vanillate  (cytosol)
   Genes: vdh

3. Vanillateoxygen oxidoreductase  demethylating (VNTDM), EC 1.14.13.82
   H+ + NADH + O2 + Vanillate => 3,4-Dihydroxybenzoate + Formaldehyde + H2O + NAD+  (cytosol)
   Genes: vanA and vanB

4. 4-hydroxybenzaldehyde dehydrogenase (VNDH_2), EC 1.2.1.64, 1.2.1.28
   4-Hydroxybenzaldehyde + H2O + NAD+ => 4-Hydroxybenzoate + 2 H+ + NADH  (cytosol)
   Genes: vdh

5. 3-hydroxyacyl-CoA dehydratase (3-hydroxybutanoyl-CoA) (ECOAH1), EC 4.2.1.150, 4.2.1.17, 4.2.1.55
   (S)-3-Hydroxybutanoyl-CoA <=> Crotonoyl-CoA + H2O  (cytosol)
   Genes: PP_2217 or fadB